MACO1: pathway-derived functional interactions
Reactome functional interaction network. Organism: Homo sapiens.

MACO1 is acted on by [expression control] PBX3.